3-O-[N-Acetyl-beta-D-glucosaminyl-(1->4)-alpha-D-mannosyl]-L-threonyl-[protein] (cpd31300) in ModelSEED biochemistry

formula C19H31N3O13R2, charge 0, mass 0.0; SMILES *NC(=O)[C@@H](NC(*)=O)[C@@H](C)O[C@H]1O[C@H](CO)[C@@H](O[C@@H]2O[C@H](CO)[C@@H](O)[C@H](O)[C@H]2NC(C)=O)[C@H](O)[C@@H]1O

Synonyms: 3-O-(N-acetyl-beta-D-glucosaminyl-(1->4)-alpha-D-mannosyl)-L-threonyl-[protein]

KEGG C20723

Formed in:
- UDP-N-acetylglucosamine + 3-O-(alpha-D-Mannosyl)-L-threonyl-[protein] <=> UDP + H+ + 3-O-[N-Acetyl-beta-D-glucosaminyl-(1->4)-alpha-D-mannosyl]-L-threonyl-[protein] (rxn40350, EC 2.4.1.312)
Consumed in:
- UDP-N-acetyl-D-galactosamine + 3-O-[N-Acetyl-beta-D-glucosaminyl-(1->4)-alpha-D-mannosyl]-L-threonyl-[protein] <=> UDP + H+ + 3-O-[N-Acetyl-beta-D-galactosaminyl-(1->3)-N-acetyl-beta-D-glucosaminyl-(1->4)-alpha-D-mannosyl]-L-threonyl-[protein] (rxn40369, EC 2.4.1.313)
- 3-O-[N-Acetyl-beta-D-glucosaminyl-(1->4)-alpha-D-mannosyl]-L-threonyl-[protein] + UDP-GalNAc <=> UDP + H+ + 3-O-[beta-D-GalNAc-(1->3)-beta-D-GlcNAc-(1->4)-alpha-D-Man]-L-Thr-[protein] (rxn50698)